Data on one enzyme class from the literature (BRENDA) (part 13 of 17)

Romanelli, R.J.; Wood, T.L. Directing traffic in neural cells: determinants of receptor tyrosine kinase localization and cellular responses (2008), J. Neurochem., 105, 2055-2068.
Organisms: Cricetulus griseus, Homo sapiens, Rattus norvegicus
Activators (+): clathrin (EGFR is internalized classicaly through clathrin-dependent endocytosis) [Homo sapiens]; Epidermal growth factor (high-doses stimulate ubiquitination and endocytosis of EGFR through caveolae in HeLa cells) [Homo sapiens]
Inhibitors (-): Antibody (monoclonal antibodies for inhibition of IGF-IR alter receptor trafficking by high affinity binding, promoting receptor degradation and consequently preventing human tumor growth in vivo) [Homo sapiens]; blocking internalization of the IGF-IR results in an attenuation of ERK activation, with no affect on the activation of the PI-3K/Akt pathway [Cricetulus griseus]; blocking internalization of the EGFR expressed in HeLa cells decreases ERK activity but also increases protein kinase C activity [Homo sapiens]
Localisation: cell surface (nerve growth factor-mediated survival in PC12 cells is associated with surface localized TrkA via the activation of the PI-3K/Akt pathway, whereas internalized TrkA induces nerve growth factor-mediated differentiation via the ERK pathway) [Rattus norvegicus]; endosome (PDGFR-beta activates various signaling pathways within endosomes including PI-3K/Akt in human hepatocellular carcinoma cell line) [Homo sapiens]; caveolae [Homo sapiens]; plasma membrane (eceptors are internalized within membrane ruffles independent of clathrin (macroendocytosis)) [Rattus norvegicus]; plasma membrane (ErbB4 localizes to lipid rafts in a ligand-dependent manner in HEK-293 cells) [Homo sapiens]
Source tissue: HEK-293 cell [Homo sapiens]; HeLa cell [Homo sapiens]; hepatocellular carcinoma cell line [Homo sapiens]; neuron [Homo sapiens]; oligodendrocyte [Homo sapiens]; ovary [Cricetulus griseus]; PC-12 cell (nerve growth factor-mediated survival is associated with surface localized TrkA via the activation of the PI-3K/Akt pathway, whereas internalized TrkA induces nerve growth factor-mediated differentiation via the ERK pathway) [Rattus norvegicus]
Variants: mutant insulin receptor, has increased binding to insulin in an acidic endosomal environment in a patient with severe insulin resistant diabetes. Receptor mutant is degraded rather than recycled to the plasma membrane [Homo sapiens]
Application: medicine (internatlization and retrograde trafficking of TrkA is required for neuronal survial) [Rattus norvegicus]; medicine (RTKs mediate diverse processes within the developing and adult brain. Trafficking of RTKs is required for the specificity and fidelity of signal transduction and consequent biological responses within neural cells. Segregation of signaling complexes and the appropriate delivery of RTKs to these complexes is highly regulated through mechanisms including receptor-sorting sequences, adaptor proteins, specific ligand-receptor interactions, and lipid raft microdomains) [Homo sapiens]

Zhu, D.; Yang, Z.; Luo, Z.; Luo, S.; Xiong, W.C.; Mei, L. Muscle-specific receptor tyrosine kinase endocytosis in acetylcholine receptor clustering in response to agrin (2008), J. Neurosci., 28, 1688-1696.
Organisms: Mus musculus
Activators (+): agrin (MuSK becomes rapidly internalized in response to agrin, which appears to be required for induced acetylcholine receptor clustering); N-ethylmaleimide sensitive factor (an appropriate level of N-ethylmaleimide sensitive factor and its ATPase activity may be required for MuSK endocytosis and subsequent activation)
Inhibitors (-): dynamin K44A (inhibits agrin-induced MuSK endocytosis); suppression of N-ethylmaleimide sensitive factor expression or N-ethylmaleimide sensitive factor mutation attenuate MuSK downstream signaling
Localisation: cell surface; cytoplasm (cytoplasmic domain)
Source tissue: C2C12 cell; muscle
Variants: only MuSK deletion mutants containing the intact kinase domain can bind to N-ethylmaleimide sensitive factor. Deletion of the C terminus (13 amino acids) has no effect on MuSK binding to N-ethylmaleimide sensitive factor. Deletion of the middle 30 amino acids in the juxtamembrane, including Y556, a tyrosine implicated in agrin signaling, has no apparent effect on binding to N-ethylmaleimide sensitive factor. Deletion of any 30 amino acids in the kinase domain or in the region linking the juxtamembrane and kinase domains abolishes the binding activity, with the exception of one deletion mutant, DELTA739-768
Cloning: coexpression of HA-tagged MuSK with Myc-tagged N-ethylmaleimide sensitive factor wild-type or mutant constructs in HEK-293 cells
Application: role of N-ethylmaleimide sensitive factor in regulating MuSK endocytosis and subsequent signaling in response to agrin stimulation

Milner, C.S.; Hansen, T.M.; Singh, H.; Brindle, N.P. Roles of the receptor tyrosine kinases Tie1 and Tie2 in mediating the effects of angiopoietin-1 on endothelial permeability and apoptosis (2009), Microvasc. Res., 77, 187-191.
Organisms: Homo sapiens
Activators (+): angiopoietin-1 (activates)
Inhibitors (-): siRNA (siRNA directed against Tie1 suppresses expression of the receptor by more than 90%. Ang1 inhibition of permeability is not affected by suppression of Tie1 expression. Ability of Ang1 to inhibit induction of apoptosis in response to serum deprivation is not diminished by suppression of Tie1 expression; siRNA directed against Tie2 suppresses expression of the receptor by more than 90%. Ang1 inhibits endothelial monolayer permeability, which is prevented by suppression of Tie2 expression. Ability of Ang1 to inhibit induction of apoptosis in response to serum deprivation is completely blocked by suppression of Tie2 expression)
Source tissue: endothelium; HUVEC cell
Application: Tie1 does not transduce anti-apoptotic or anti-permeability effects of Ang1 in endothelial cells; Tie2 mediates the inhibitory effects of Ang1 on endothelial permeability and apoptosis

Wilhelm, S.M.; Adnane, L.; Newell, P.; Villanueva, A.; Llovet, J.M.; Lynch, M. Preclinical overview of sorafenib, a multikinase inhibitor that targets both Raf and VEGF and PDGF receptor tyrosine kinase signaling (2008), Mol. Cancer Ther., 7, 3129-3140.
Organisms: Homo sapiens, Mus musculus
Inhibitors (-): siRNA (blocks VEGF secretion by melanoma tumors) [Homo sapiens]; sorafenib (oral multikinase inhibitor, inhibits receptor tyrosine kinase autophosphorylation, implicated in tumorigenesis and tumor progression) [Homo sapiens]; sorafenib (oral multikinase inhibitor, inhibits receptor tyrosine kinase autophosphorylation) [Mus musculus]; sunitinib (VEGFR tyrosine kinase inhibitor) [Homo sapiens]
Source tissue: EoL-1 cell (expresses Flt-3) [Homo sapiens]; MV4-11 cell expresses Flt-3. HAoSMC cell expresses PDGFR-beta. RS4-11 cell expresses Flt-1. Present in RCC786-O cell and UACC 903 cell. Overexpression of VEGFR mRNA in HCC cell [Homo sapiens]; RenCa cell [Mus musculus]; NIH-3T3 cell (expresses VEGFR-2) [Mus musculus]
Variants: T670I (cKit mutant, that renders patients with gastrointestinal stromal tumor refractory to imatinib) [Homo sapiens]
Application: drug development (sorafenib, a multikinase inhibitor of both Raf and VEGF and PDGF receptor tyrosine kinase signaling, inhibits tumor growth and disrupts tumor microvasculature through antiproliferative, antiangiogenic, and/or proapoptotic effects, suggesting its broad preclinical and clinical activity. The inhibitor shows antitumor activity in phase II/III trials involving patients with advanced renal cell carcinoma and hepatocellular carcinoma) [Homo sapiens]

Takagi, K.; Okuda-Ashitaka, E.; Mabuchi, T.; Katano, T.; Ohnishi, T.; Matsumura, S.; Ohnaka, M.; Kaneko, S.; Abe, T.; Hirata, T.; Fujiwara, S.; Minami, T.; Ito, S. Involvement of stem cell factor and its receptor tyrosine kinase c-kit in pain regulation (2008), Neuroscience, 153, 1278-1288.
Organisms: Mus musculus
Activators (+): capsaicin (c-kit receptor expression is significantly up-regulated in medium-sized dorsal root ganglia neurons after neonatal capsaicin treatment)
Inhibitors (-): selective elimination of unmyelinated C-fibers by neonatal capsaicin treatment results in marked reduction of the c-kit receptor and calcitonin gene-related peptide expression in the superficial layer of the spinal cord. C-kit receptor expression is significantly down-regulated in medium-sized dorsal root ganglia neurons after nerve injury
Source tissue: neuron (expressed in small- and medium sized dorsal root ganglia neurons, c-kit receptor is co-expressed in 58.4% of calcitonin gene-related peptide-positive, but only 5.1% of isolectin B4-positive, dorsal root ganglia neurons); spinal cord (in the superficial layer of the dorsal horn and co-localized with calcitonin gene-related peptide in central terminals of peptidergic small-sized dorsal root ganglia neurons)
Application: medicine (c-kit receptor is mainly expressed in peptidergic small-sized dorsal root ganglia neurons and may be involved in pain regulation both peripherally and centrally)

Ischenko, I.; Camaj, P.; Seeliger, H.; Kleespies, A.; Guba, M.; De Toni, E.N.; Schwarz, B.; Graeb, C.; Eichhorn, M.E.; Jauch, K.W.; Bruns, C.J. Inhibition of Src tyrosine kinase reverts chemoresistance toward 5-fluorouracil in human pancreatic carcinoma cells: an involvement of epidermal growth factor receptor signaling (2008), Oncogene, 27, 7212-722.
Organisms: Homo sapiens
Activators (+): 5-fluorouracil
Inhibitors (-): 4-amino-5-(4-chlorophenyl)-7-(t-butyl)pyrazolo[3,4-d]pyrimidine (PP2, combination of 5-fluorouracil-PP2 decreases the 5-fluorouracil-induced activation of EGFR-AKT pathway)
Source tissue: AsPC-1 cell; L3.6pl cell
Application: medicine (a potential mechanism of action of Src kinase inhibitors on 5-fluorouracil chemosensitivity may be linked to the inhibition of 5-fluorouracil-induced EGFR-AKT activation)

Feres, K.J.; Ischenko, I.; Hayman, M.J. The RON receptor tyrosine kinase promotes MSP-independent cell spreading and survival in breast epithelial cells (2008), Oncogene, 28, 279-288.
Organisms: Homo sapiens
Activators (+): macrophage stimulating protein (MSP, its only known ligand, both MSP-dependent and MSP-independent signaling by RON. RON exhibits MSP-independent tyrosine phosphorylation in MCF-10A cells. RON exhibits increased phosphorylation on Y1238/1239 and on the Y1360 docking site in the presence of exogenously added MSP. Similar levels of RON expression in NIH-3T3 cells do not lead to tyrosine phosphorylation of RON in the absence of ligand. MSP-independent tyrosine phosphorylation of RON also in HeLa cells); tyrosine phosphorylation of RON depends on the activity of Src family kinases
Inhibitors (-): 4-amino-5-(4-chlorophenyl)-7-(t-butyl)pyrazolo[3,4-d]pyrimidine (PP2, completely abrogates RON-mediated cell spreading both in the absence and presence of MSP); LY294002 (PI3K/AKT inhibitor, has no effects on RON-mediated cell spreading either with or without MSP, but completely abrogates the cell survival properties of RON and reduces MSP-induced Transwell migration by 60-80%); U0126 (MEK/ERK inhibitor, has no effects on RON-mediated cell spreading either with or without MSP, but completely abrogates the cell survival properties of RON and reduces MSP-induced Transwell migration by 60-80%)
Source tissue: HeLa cell; MCF-10A cell (endogenous levels of RON are low)
Variants: K1114M (kinase dead mutant of RON, which does not exhibit any tyrosine phosphorylation in HeLa cells)
Cloning: MCF-10A cells transduced with a retrovirus expressing wild-type human RON
Application: medicine (RON has two alternative modes of signaling that can contribute to oncogenic behavior in normal breast epithelial cells. RON-mediated proliferation requires MSP. RON-mediated cell spreading or RON-mediated evasion of cell death are MSP independent)

Toth, J.; Egervari, K.; Klekner, A.; Bognar, L.; Szanto, J.; Nemes, Z.; Szollosi, Z. Analysis of EGFR gene amplification, protein over-expression and tyrosine kinase domain mutation in recurrent glioblastoma (2009), Pathol. Oncol. Res., 15, 225-229.
Organisms: Homo sapiens
Application: medicine (EGFR protein is overexpressed in 65% of cases recurrent glioblastoma multiformes. EGFR protein overexpression is associated with EGFR gene amplification in 35% of cases, and with high polysomy in 15% of cases. Mutations in the kinase domain are absent in recurrent glioblastoma multiforme, and this may be a preponderant factor in the lack of major clinical responses of tyrosine kinase inhibitors in glioblastoma multiforme. Responsiveness to EGFR kinase inhibitors is strongly associated with coexpression of EGFRvIII and PTEN)

Krishnamoorthy, S. Receptor tyrosine kinase (RTK) mediated tyrosine phosphor-proteome from Drosophila S2 (ErbB1) cells reveals novel signaling networks (2008), PLoS ONE, 3, e2877.
Organisms: Drosophila melanogaster, Homo sapiens
Substrates and products: ErbB1 receptor shows three phosphorylation sites (Y1110, Y1172 and Y1192) [Homo sapiens]
Source tissue: S2 cell [Drosophila melanogaster]
Cloning: Drosophila S2 cells stably transfected with human ErbB1 [Homo sapiens]
Application: medicine (tyrosine phosphorylation events mediated by aberrant activation of RTK pathways are proven to be involved in the development of several diseases including cancer. 70% of tyrosine phosphorylation events are conserved in human orthologs and paralogs) [Homo sapiens]; around 38% tyrosine phosphorylation events from Drosophila RTK proteins conserved on 185 human proteins are confirmed in vivo tyrosine phosphorylation events [Drosophila melanogaster]

Kong, A.; Calleja, V.; Leboucher, P.; Harris, A.; Parker, P.J.; Larijani, B. HER2 oncogenic function escapes EGFR tyrosine kinase inhibitors via activation of alternative HER receptors in breast cancer cells (2008), PLoS ONE, 3, e2881.
Organisms: Homo sapiens
Activators (+): AG1478 (increases HER2 phosphorylation in the presence of heregulin. Phosphorylation of HER2 is greater by heregulin beta and heregulin beta-1 in the presence of AG 1478); betacellulin (activates HER3 and HER4 via HER2); betacellulin (activates HER3 via HER2); Epidermal growth factor (induces phosphorylation); heregulin (activates HER3 and HER4 via HER2); heregulin (activates HER3 via HER2); Iressa (acute treatment with 0.001 mM iressa induces a significant increase in HER2 phosphorylation)
Inhibitors (-): AG1478 (specific tyrosine kinase inhibitor of EGFR, does not inhibit epidermal growth factor-induced or heregulin beta-induced HER2 phosphorylation. Cleavage of HER4 and dimerization of HER4/HER2 occur together with reactivation of HER3 via HER2/HER3, leading to persistent HER2 phosphorylation in the now resistant, surviving cells; specific tyrosine kinase inhibitor of EGFR. It decreases HER3 phosphorylation through the inhibition of EGFR/HER3 dimerization. Cleavage of HER4 and dimerization of HER4/HER2 occur together with reactivation of HER3 via HER2/HER3, leading to persistent HER2 phosphorylation in the now resistant, surviving cells; specific tyrosine kinase inhibitor of EGFR, whifh decreases EGFR phosphorylation through the inhibition of EGFR/HER3 dimerization); herceptin (combined therapy with herceptin and iressa exerts a greater suppression in EGFR activation; combined therapy with herceptin and iressa exerts a greater suppression in HER2 activation); Iressa (gefitinib, specific tyrosine kinase inhibitor of EGFR. Decreases HER3 phosphorylation through the inhibition of EGFR/HER3 dimerization. Cleavage of HER4 and dimerization of HER4/HER2 occur together with reactivation of HER3 via HER2/HER3, leading to persistent HER2 phosphorylation in the now resistant, surviving cells; gefitinib, specific tyrosine kinase inhibitor of EGFR, does not abolish basal HER2 phosphorylation, but decreases EGFR and HER3 phosphorylation through the inhibition of EGFR/HER3 dimerization. Combined therapy with herceptin and iressa exerts a greater suppression in EGFR activation; gefitinib, specific tyrosine kinase inhibitor of EGFR, does not abolish basal HER2 phosphorylation. Cleavage of HER4 and dimerization of HER4/HER2 occur together with reactivation of HER3 via HER2/HER3, leading to persistent HER2 phosphorylation in the now resistant, surviving cells. Combined therapy with herceptin and iressa exerts a greater suppression in HER2 activation)
Source tissue: A-431 cell (overexpresses EGFR); MCF-7 cell; MDA-MB-453 cell (HER2 over-expressing); SK-BR-3 cell (HER2 over-expressing)
Application: medicine (role of drug-induced autocrine events leading to the activation of alternative HER receptors in maintaining HER2 phosphorylation and in mediating resistance to EGFR tyrosine kinase inhibitors in breast cancer cells, and hence specify treatment opportunities to overcome resistance in patients)

Nurmio, M.; Kallio, J.; Toppari, J.; Jahnukainen, K. Adult reproductive functions after early postnatal inhibition by imatinib of the two receptor tyrosine kinases, c-kit and PDGFR, in the rat testis (2008), Reprod. Toxicol., 25, 442-446.
Organisms: Rattus norvegicus
Inhibitors (-): imatinib (potently inhibits the tyrosine kinase activities of PDGFR and c-kit. Short postnatal imatinib exposure significantly reduces the litter size sired by the treated animals and leads to permanently slightly elevated serum levels of the gonadotropins. Testicular morphology and mRNA levels of ligands and receptors involved in stem cell factor/c-kit and PDGF signaling return to control levels, and the offsprings are born healthy)
Source tissue: testis
Application: drug development (treatment of cancer with certain molecularly targeted drugs may have latent effects on testicular development by inhibiting specific physiological signaling pathways (stem cell factor/c-kit and platelet-derived growth factor signaling pathways), which must be taken into consideration, when new molecularly designed cancer therapies are introduced into treatment strategies for children)

Chen, X.S.; Nie, X.Q.; Chen, C.M.; Wu, J.Y.; Wu, J.; Lu, J.S.; Shao, Z.M.; Shen, Z.Z.; Shen, K.W. Weekly paclitaxel plus carboplatin is an effective nonanthracycline-containing regimen as neoadjuvant chemotherapy for breast cancer (2010), Ann. Oncol., 21, 961-967.
Organisms: Homo sapiens
Source tissue: breast cancer cell

El-Sahwi, K.; Bellone, S.; Cocco, E.; Cargnelutti, M.; Casagrande, F.; Bellone, M.; Abu-Khalaf, M.; Buza, N.; Tavassoli, F.A.; Hui, P.; Silasi, D.A.; Azodi, M.; Schwartz, P.E.; Rutherford, T.J.; Pecorelli, S.; Santin, A.D. In vitro activity of pertuzumab in combination with trastuzumab in uterine serous papillary adenocarcinoma (2010), Br. J. Cancer, 102, 134-143.
Organisms: Homo sapiens
Source tissue: uterine papillary serous carcinoma cell

Bachran, C.; Weng, A.; Bachran, D.; Riese, S.B.; Schellmann, N.; Melzig, M.F.; Fuchs, H. The distribution of saponins in vivo affects their synergy with chimeric toxins against tumours expressing human epidermal growth factor receptors in mice (2010), Br. J. Pharmacol., 159, 345-352.
Organisms: Homo sapiens
Cloning: expressed in NIH-3T3 Swiss mouse embryo fibroblasts

Becher, O.J.; Hambardzumyan, D.; Walker, T.R.; Helmy, K.; Nazarian, J.; Albrecht, S.; Hiner, R.L.; Gall, S.; Huse, J.T.; Jabado, N.; MacDonald, T.J.; Holland, E.C. Preclinical evaluation of radiation and perifosine in a genetically and histologically accurate model of brainstem glioma (2010), Cancer Res., 70, 2548-2557.
Organisms: Homo sapiens
Source tissue: brainstem glioma cell (overexpressed in about 67% of high-grade brainstem gliomas overall)

Baldus, S.E.; Schaefer, K.L.; Engers, R.; Hartleb, D.; Stoecklein, N.H.; Gabbert, H.E. Prevalence and heterogeneity of KRAS, BRAF, and PIK3CA mutations in primary colorectal adenocarcinomas and their corresponding metastases (2010), Clin. Cancer Res., 16, 790-799.
Organisms: Homo sapiens
Source tissue: colorectal adenocarcinoma cell
Application: medicine (failure of EGFR antibody therapy in patients with wild type KRAS colorectal cancer may result from activating BRAF or PIK3CA mutations and false-negative sequencing results caused by intratumoral heterogeneity)

Diogenes, M.E.; Bezerra, F.F.; Cabello, G.M.; Cabello, P.H.; Mendonca, L.M.; Oliveira Junior, A.V.; Donangelo, C.M. Vitamin D receptor gene FokI polymorphisms influence bone mass in adolescent football (soccer) players (2010), Eur. J. Appl. Physiol., 108, 31-38.
Organisms: Homo sapiens
Variants: FokI vitamin D receptor gene polymorphisms affect bone mass indices

Arisaka, M.; Nakamura, T.; Yamada, A.; Negishi, Y.; Aramaki, Y. Involvement of protein kinase Cdelta in induction of apoptosis by cationic liposomes in macrophage-like RAW264.7 cells (2010), FEBS Lett., 584, 1016-1020.
Organisms: Mus musculus
Natural substrates and products: ATP + a [protein]-L-tyrosine -> ADP + a [protein]-L-tyrosine phosphate
Cofactors: ATP
Activators (+): the activation of PKCdelta is strongly related to the glycosaminoglycans, especially chondroitin sulfate on the plasma membrane
Inhibitors (-): rottlerin (specific inhibitor of PKCdelta)
Function: physiological function (PKCeltad is strongly associated with apoptosis induced by stearylamine-liposomes)
Localisation: nucleus
Source tissue: RAW-264.7 cell
Post-translational modification: phosphoprotein (PKCd eltais activated by phosphorylation of a tyrosine residue in the catalytic domain and a threonine residue in the regulatory domain)
Molecular weight: 80000 Da (full-length enzyme, SDS-PAGE)

David, A.; Rose, S.J.; Miraki-Moud, F.; Metherell, L.A.; Savage, M.O.; Clark, A.J.; Camacho-Huebner, C. Acid-labile subunit deficiency and growth failure: description of two novel cases (2010), Horm. Res. Paediatr., 73, 328-334.
Organisms: Homo sapiens
Application: medicine (small stature is not associated with growth hormone receptor mutations)

Bando, M.; Hiroshima, Y.; Kataoka, M.; Herzberg, M.C.; Ross, K.F.; Shinohara, Y.; Yamamoto, T.; Nagata, T.; Kido, J. Modulation of calprotectin in human keratinocytes by keratinocyte growth factor and interleukin-1alpha (2010), Immunol. Cell Biol., 88, 328-333.
Organisms: Homo sapiens
Natural substrates and products: ATP + a [protein]-L-tyrosine -> ADP + a [protein]-L-tyrosine phosphate
Cofactors: ATP
Expression: KGFR mRNA expression appears unaffected by keratinocyte growth factor
Source tissue: HaCaT cell

Abraham, D.; Zins, K.; Sioud, M.; Lucas, T.; Schaefer, R.; Stanley, E.R.; Aharinejad, S. Stromal cell-derived CSF-1 blockade prolongs xenograft survival of CSF-1-negative neuroblastoma (2010), Int. J. Cancer, 126, 1339-1352.
Organisms: Homo sapiens
Natural substrates and products: ATP + a [protein]-L-tyrosine -> ADP + a [protein]-L-tyrosine phosphate
Cofactors: ATP
Expression: up-regulated (CSF-1R mRNA is expressed throughout tumor growth)
Source tissue: SK-N-AS cell; SK-N-DZ cell

Deng, M.; Huang, H.; Jin, H.; Dirsch, O.; Dahmen, U. The anti-proliferative side effects of AEE788, a tyrosine kinase inhibitor blocking both EGF- and VEGF-receptor, are liver-size-dependent after partial hepatectomy in rats (2011), Invest. New Drugs, 29, 593-606.
Organisms: Rattus norvegicus
Inhibitors (-): AEE788 (50 mg/kg AEE788 inhibits the autophosphorylation of both epidermal growth factor receptor andvascular endothelial growth factor receptor)
Post-translational modification: phosphoprotein

Buttar, N.S.; DeMars, C.J.; Lomberk, G.; Rizvi, S.; Bonilla-Velez, J.; Achra, S.; Rashtak, S.; Wang, K.K.; Fernandez-Zapico, M.E.; Urrutia, R. Distinct role of Kruppel-like factor 11 in the regulation of prostaglandin E2 biosynthesis (2010), J. Biol. Chem., 285, 11433-11444.
Organisms: Homo sapiens
Inhibitors (-): PD168393 (complete inhibition at 0.01 mM)
Function: physiological function (Kruppel-like factor 11 inhibits prostaglandin E2 synthesis via transcriptional silencing of the promoter of cytosolic phospholipase A2, this function of Kruppel-like factor 11 can be reversed by epidermal growth factor receptor-AKT-mediated post-translational modification of threonine 56)

Doyle, S.; Pyndiah, S.; De Gois, S.; Erickson, J.D. Excitation-transcription coupling via calcium/calmodulin-dependent protein kinase/ERK1/2 signaling mediates the coordinate induction of VGLUT2 and Narp triggered by a prolonged increase in glutamatergic synaptic activity (2010), J. Biol. Chem., 285, 14366-14376.
Organisms: Rattus norvegicus
Inhibitors (-): K-252a (complete inhibition at 200 nM)
Function: physiological function (brain-derived neurotrophic factor and TrkB signaling activates Narp expression alone)
Source tissue: neuron; PC-12 cell

Alberobello, A.T.; DEsposito, V.; Marasco, D.; Doti, N.; Ruvo, M.; Bianco, R.; Tortora, G.; Esposito, I.; Fiory, F.; Miele, C.; Beguinot, F.; Formisano, P. Selective disruption of insulin-like growth factor-1 (IGF-1) signaling via phosphoinositide-dependent kinase-1 prevents the protective effect of IGF-1 on human cancer cell death (2010), J. Biol. Chem., 285, 6563-6572.
Organisms: Homo sapiens
Substrates and products: ATP + phosphoinositide-dependent kinase-1-L-tyrosine -> ADP + phosphoinositide-dependent kinase-1-L-tyrosine phosphate (insulin-like growth factor-1 receptor directly interacts with and activates phosphoinositide-dependent kinase-1)
Cofactors: ATP
Activators (+): insulin-like growth factor-1 treatment enhances phosphoinositide-dependent kinase-1 interaction with insulin-like growth factor-1 receptor in intact MCF-7 cells
Inhibitors (-): loading of fluoresceinated-C43 (fluorescein isothiocyanate (FITC)-C43) into MCF-7 cells significantly reduces insulin-like growth factor-1 receptor/phosphoinositide-dependent kinase-1 interaction
Source tissue: MCF-7 cell

Alex, D.; Leong, E.C.; Zhang, Z.J.; Yan, G.T.; Cheng, S.H.; Leong, C.W.; Li, Z.H.; Lam, K.H.; Chan, S.W.; Lee, S.M. Resveratrol derivative, trans-3,5,4-trimethoxystilbene, exerts antiangiogenic and vascular-disrupting effects in zebrafish through the downregulation of VEGFR2 and cell-cycle modulation (2010), J. Cell. Biochem., 109, 339-346.
Organisms: Danio rerio
Function: physiological function (VEGFR1 and VEGFR2 are the most important receptors involved in neovascularization)
Expression: down-regulated (0.1 mM trans-3,5,4'-trimethoxystilbene downregulates VEGFR2 mRNA expression 4fold)
Source tissue: embryo

Ben Ammar, A.; Petit, F.; Alexandri, N.; Gaudon, K.; Bauche, S.; Rouche, A.; Gras, D.; Fournier, E.; Koenig, J.; Stojkovic, T.; Lacour, A.; Petiot, P.; Zagnoli, F.; Viollet, L.; Pellegrini, N.; Orlikowski, D.; Lazaro, L.; Ferrer, X.; Stoltenburg, G.; Paturneau-Jouas, M.; Hentati, F.; Fardeau, M.; Sternberg, D.; Hantai, D.; Richard, P.; Eymard, B. Phenotype genotype analysis in 15 patients presenting a congenital myasthenic syndrome due to mutations in DOK7 (2010), J. Neurol., 257, 754-766.
Organisms: Homo sapiens
Activators (+): Dok-7 (a cytoplasmic post-synaptic protein coactivator of the muscle-specific receptor-tyrosine kinase MuSK)

Baudhuin, M.; Renault, R.; Charrier, C.; Riet, A.; Moreau, A.; Brion, R.; Gouin, F.; Duplomb, L.; Heymann, D. Interleukin-34 is expressed by giant cell tumours of bone and plays a key role in RANKL-induced osteoclastogenesis (2010), J. Pathol., 221, 77-86.
Organisms: Homo sapiens
Source tissue: giant cell tumor cell of bone (osteoclast-like cell); stromal cell

Chen, Y.; Lu, N.; Ling, Y.; Wang, L.; You, Q.; Li, Z.; Guo, Q. LYG-202, a newly synthesized flavonoid, exhibits potent anti-angiogenic activity in vitro and in vivo (2010), J. Pharmacol. Sci., 112, 37-45.
Organisms: Homo sapiens
Inhibitors (-): VEGFR-2 may be a responsible target of LYG-202 leading to interruption of VEGF-stimulated signal transduction
Expression: up-regulated (the protein expression level of the phosphorylated vascular endothelial growth factor receptor 2 is apparently induced by the addition of exogenous vascular endothelial growth factor)

Cunningham, D.L.; Sweet, S.M.; Cooper, H.J.; Heath, J.K. Differential phosphoproteomics of fibroblast growth factor signaling: identification of Src family kinase-mediated phosphorylation events (2010), J. Proteome Res., 9, 2317-2328.
Organisms: Mus musculus
Natural substrates and products: ATP + cortactin-L-tyrosine -> ADP + cortactin-L-tyrosine phosphate; ATP + p130Cas-L-tyrosine -> ADP + p130Cas-L-tyrosine phosphate; ATP + paxillin-L-tyrosine -> ADP + paxillin-L-tyrosine phosphate; ATP + phospholipase C gamma-L-tyrosine -> ADP + phospholipase C gamma-L-tyrosine phosphate
Cofactors: ATP
Activators (+): fibroblast growth factor (activation occurs by phosphorylation on residues 653 and 654)
Source tissue: NIH-3T3 cell

Enzyme: EC 2.7.10.1: receptor protein-tyrosine kinase.
Romanelli 2008, Protein: Ntrk1 (P35739) [Rattus norvegicus]
Romanelli 2008, Names used: Egfr [Homo sapiens]; epidermal growth factor receptor [Homo sapiens]; ERBB1 [Homo sapiens]; ErbB4 [Homo sapiens]; FGFR1 [Homo sapiens]; FGFR3 [Homo sapiens]; fibroblast growth factor receptor [Homo sapiens]; IGF-IR [Cricetulus griseus, Homo sapiens]; insulin-like growth factor type I receptor [Cricetulus griseus, Homo sapiens]; neurotrophin tyrosine receptor kinase [Homo sapiens, Rattus norvegicus]; p75 neurotrophin receptor [Homo sapiens]; p75NTR [Homo sapiens]; PDGFR-alpha [Homo sapiens]; PDGFR-beta [Homo sapiens]; platelet-derived growth factor receptor [Homo sapiens]; receptor tyrosine kinase [Cricetulus griseus, Homo sapiens, Rattus norvegicus]; RTK [Cricetulus griseus, Homo sapiens, Rattus norvegicus]; TrkA [Homo sapiens, Rattus norvegicus]; trkB [Homo sapiens]; TrkC [Homo sapiens]
Zhu 2008, Protein: Musk (Q61006)
Zhu 2008, Names used: muscle-specific receptor tyrosine kinase; MuSK
Milner 2009, Protein: TIE1 (P35590), TEK (Q02763)
Milner 2009, Names used: receptor tyrosine kinase; Tie1; Tie2
Wilhelm 2008, Names used: cKit [Homo sapiens]; Flt-1 [Homo sapiens]; FLT-3 [Homo sapiens]; PDGF receptor tyrosine kinase [Mus musculus, Homo sapiens]; PDGFR-beta [Mus musculus, Homo sapiens]; platelet-derived growth factor receptor [Mus musculus, Homo sapiens]; RET [Homo sapiens]; vascular endothelial growth factor receptor [Mus musculus, Homo sapiens]; VEGF receptor tyrosine kinase [Mus musculus, Homo sapiens]; VEGFR tyrosine kinase [Homo sapiens]; VEGFR-1 [Homo sapiens]; VEGFR-2 [Homo sapiens]; VEGFR-3 [Homo sapiens]
Takagi 2008, Protein: male ddY mice
Takagi 2008, Names used: c-kit receptor; c-Kit receptor tyrosine kinase
Ischenko 2008, Names used: Egfr; epidermal growth factor receptor
Feres 2008, Names used: recepteur d'origine nantais; Ron; RON receptor tyrosine kinase
Toth 2009, Names used: EGFR kinase; EGFR tyrosine kinase
Krishnamoorthy 2008, Protein: InR (P09208) [Drosophila melanogaster]; FLT4 (P35916) [Homo sapiens]
Krishnamoorthy 2008, Names used: EGF receptor [Homo sapiens]; EGF RTK [Homo sapiens]; ERBB1 [Homo sapiens]; InR [Drosophila melanogaster]; insulin RTK [Drosophila melanogaster]; insulin-like receptor [Drosophila melanogaster]; receptor tyrosine kinase [Drosophila melanogaster, Homo sapiens]; RTK [Drosophila melanogaster, Homo sapiens]
Kong 2008, Protein: EGFR (P00533), ERBB2 (P04626), ERBB3 (P21860)
Kong 2008, Names used: Egfr; HER2; HER3
Nurmio 2008, Protein: male sprague-dawley rats
Nurmio 2008, Names used: c-kit; PDGFR
Chen 2010a, Names used: epidermal growth factor receptor 2; HER2
El-Sahwi 2010, Names used: epidermal growth factor type II receptor; HER2neu
Bachran 2010, Names used: epidermal growth factor receptor; ERBB1
Becher 2010, Names used: PDGFRalpha; platelet-derived growth factor receptor alpha
Baldus 2010, Names used: Egfr; epidermal growth factor receptor
Diogenes 2010, Names used: VDR; vitamin D receptor
Arisaka 2010, Names used: PKCdelta; protein kinase Cdelta
David 2010, Names used: GHR; growth hormone receptor
Bando 2010, Names used: Keratinocyte growth factor receptor; KGF receptor; KGFR
Abraham 2010, Names used: colony-stimulating factor-1 receptor; CSF-1 receptor (also known as c-fms and CD115); CSF-1R
Deng 2011, Names used: EGF-receptor; Egfr; epidermal growth factor receptor; Tyrosine kinase; vascular endothelial growth factor receptor; VEGF-receptor; VEGFR
Buttar 2010, Names used: Egfr; epidermal growth factor receptor
Doyle 2010, Names used: TrkB receptor; tyrosine kinase receptor
Alberobello 2010, Names used: IGF-1 receptor; IGF-1R; Insulin-like growth factor-1 receptor
Alex 2010, Names used: vascular endothelial growth factor receptor 2; VEGFR2
Ben Ammar 2010, Names used: muscle-specific receptor-tyrosine kinase; MuSK
Baudhuin 2010, Names used: c-fms; M-CSF receptor; macrophage-colony stimulating factor receptor
Chen 2010b, Names used: KDR/Flk-1; vascular endothelial growth factor 2; VEGFR-2
Cunningham 2010, Names used: FGFR; fibroblast growth factor receptor; receptor tyrosine kinase